caspa (ZFIN:ZDB-GENE-000616-3)
Organism: Danio rerio
Type: Gene Ontology causal activity model

Annotated activities:
- caspa has Pyrin domain binding; input pycard [physical interaction: PMID 12464617]
- caspa has cysteine-type endopeptidase activity [direct assay: PMID 12464617]
- caspa acts causally upstream of or within positive regulation of apoptotic process [direct assay: PMID 12464617]
- caspa acts causally upstream of or within embryonic viscerocranium morphogenesis [mutant phenotype: PMID 12464617]
- caspa acts causally upstream of or within innate immune response [genetic interaction: PMID 29123523]